A compound

Properties:
- Formula: C19H24O6
- Exact mass: 348.1573
- Mol weight: 348.39

Classification:
- Phytochemical compounds > Terpenoids > Sesquiterpenoids (C15) > Germacrenes

This compound is Tagitinin F.
KEGG compound C09554

Cross-references:
- CAS: 59979-57-6
- PubChem: 11745
- ChEBI: 9390
- KNApSAcK: C00003370
- J-GLOBAL: J2.487.101K
